Trim54 (MGI:MGI:1889623)
GO-CAM causal activity model. Organism: Mus musculus.

Annotated activities:
- Trim54 has microtubule binding [direct assay: PMID 10953002]
- Trim54 acts causally upstream of or within negative regulation of microtubule depolymerization [direct assay: PMID 10953002]
Other statements:
- Trim54 (part of microtubule associated complex) [direct assay: PMID 10953002]